AminoAcids PheTyrMetabolism in an unnamed organism
Subsystem of plata_orig_xml (BioModels MODEL2408040005), a genome-scale metabolic model of an unnamed organism. It holds 4 reactions and 7 genes.

1. phenylalanine(histidine) transaminase, EC 2.6.1.58
   2_Oxoglutarate + L_Phenylalanine <-> L_Glutamate + Phenylpyruvate  (cytoplasm)
   Genes: PFB0200c

2. Tyrosine transaminase, EC 2.6.1.5
   2_Oxoglutarate + L_Tyrosine <-> L_Glutamate + 34hpp  (cytoplasm)
   Genes: PFB0200c

3. Tyrosine-tRNA ligase, EC 6.1.1.1
   ATP + tRNA_Tyr + L_Tyrosine -> AMP + Diphosphate + L Tyrosyl tRNA Tyr  (cytoplasm)
   Genes: (MAL8P1_125) or (PF11_0181)

4. Phenylalanyl-tRNA synthetase, EC 6.1.1.20
   ATP + L_Phenylalanine + tRNA_Phe -> AMP + Diphosphate + phetrna  (cytoplasm)
   Genes: ((PF11_0051) and (PFL1540c)) or (PFA0480w) or (PFF0180w)

Genes: PFB0200c, MAL8P1_125, PF11_0181, PF11_0051, PFL1540c, PFA0480w, PFF0180w